Fatty acid biosynthesis in Desulforapulum autotrophicum (strain ATCC 43914 / DSM 3382 / VKM B-1955 / HRM2) (Desulfobacterium autotrophicum)

Class: Lipid metabolism

Member: Acyl carrier protein, gene acpP (HRM2_31320), UniProt C0QKX5
  Location: Cytoplasm
  Function: Carrier of the growing fatty acid chain in fatty acid biosynthesis.
  Evidence for the pathway: by sequence model
